MNXR195841: catechol:oxygen 2,3-oxidoreductase (ring-opening)

Reaction: 5-Chloro-2-hydroxymuconic semialdehyde (MNXM1369291) = 4-chlorocatechol (MNXM2332) + O2 (MNXM735438)
Mass and charge balanced.
Compounds:
- 5-Chloro-2-hydroxymuconic semialdehyde (MNXM1369291; keggC:C07089), C6H5ClO4, charge 0, SMILES O=C/C(Cl)=C\C=C(\O)C(=O)O
- 4-chlorocatechol (MNXM2332; chebi:27772), C6H5ClO2, charge 0, SMILES OC1=C(O)C=C(Cl)C=C1
- O2 (MNXM735438; chebi:15379), O2, charge 0, SMILES O=O
EC numbers: 1.13.11.2 (catechol 2,3-dioxygenase)

The same reaction in each source database:
- KEGG R05406 (catechol:oxygen 2,3-oxidoreductase (ring-opening)): 4-Chlorocatechol + Oxygen <=> 5-Chloro-2-hydroxymuconic semialdehyde
